Reaction: Glycerate 1,3-bisphosphate + D-Mannose 1-phosphate <-> Glycerate 3-phosphate + D-Mannose 1,6-bisphosphate (SABIO-RK)

Mus musculus: glucose-1,6-bisphosphate synthase (EC 2.7.1.106), Pgm2l1 (Q8CAA7). Source: A specific enzyme for glucose 1,6-bisphosphate synthesis (PMID 235548).
  - D-Mannose 1-phosphate + Glycerate 1,3-bisphosphate => D-Mannose 1,6-bisphosphate + Glycerate 3-phosphate; tissue brain; cofactor Mg2+; rate law Michaelis-Menten; pH 8, 25 °C; concentration(Mg2+) 0.003 M, concentration(Glycerate 1,3-bisphosphate) 1.7e-06 M, concentration(unknown compound) 8.334e-10 katal l^-1, concentration(D-Mannose 1-phosphate) 5e-05 to 0.0004 M, Km(D-Mannose 1-phosphate) 0.0002 M